Organism: Vibrio cholerae serotype O1 (strain M66-2)

Sub-pathway: glycine from L-threonine
Step 1 of 2: L-threonine 3-dehydrogenase, gene tdh (VCM66_A0845), UniProt C3LWF0, EC 1.1.1.103
  L-threonine + NAD(+) = (2S)-2-amino-3-oxobutanoate + NADH + H(+) [RHEA:13161]
  Cofactors: Zn(2+)
  Location: Cytoplasm
  Function: Catalyzes the NAD(+)-dependent oxidation of L-threonine to 2-amino-3-ketobutyrate.
  Evidence for the pathway: by sequence model

Pathway: L-threonine degradation via oxydo-reductase pathway (amino-acid degradation) in Vibrio cholerae serotype O1 (strain M66-2).
